Organism: Yersinia pestis

Sub-pathway: L-leucine from 3-methyl-2-oxobutanoate
Step 1 of 4: 2-isopropylmalate synthase, gene leuA (YPO0533), UniProt Q8ZIG8, EC 2.3.3.13
  3-methyl-2-oxobutanoate + acetyl-CoA + H2O = (2S)-2-isopropylmalate + CoA + H(+) [RHEA:21524]
  Cofactors: Mn(2+)
  Location: Cytoplasm
  Evidence for the pathway: by sequence model
Step 2 of 4: 3-isopropylmalate dehydratase large subunit, gene leuC (YPO0531), UniProt Q8ZIH0, EC 4.2.1.33
  (2R,3S)-3-isopropylmalate = (2S)-2-isopropylmalate [RHEA:32287]
  Cofactors: [4Fe-4S] cluster
  Evidence for the pathway: by sequence model
Step 2 of 4: 3-isopropylmalate dehydratase small subunit, gene leuD (YPO0530), UniProt Q8ZIH1, EC 4.2.1.33
  (2R,3S)-3-isopropylmalate = (2S)-2-isopropylmalate [RHEA:32287]
  Function: Catalyzes the isomerization between 2-isopropylmalate and 3-isopropylmalate, via the formation of 2-isopropylmaleate.
  Evidence for the pathway: by sequence model
Step 3 of 4: 3-isopropylmalate dehydrogenase, gene leuB (YPO0532), UniProt Q8ZIG9, EC 1.1.1.85
  (2R,3S)-3-isopropylmalate + NAD(+) = 4-methyl-2-oxopentanoate + CO2 + NADH [RHEA:32271]
  Cofactors: Mg(2+), Mn(2+)
  Location: Cytoplasm
  Evidence for the pathway: by sequence model

Pathway: L-leucine biosynthesis (amino-acid biosynthesis) in Yersinia pestis.
